# PurR regulon

Organism: Haemophilus ducreyi 35000HP
Source: RegPrecise 3
Regulator type: Transcription factor
Regulation mode: repressor
Size: 8 genes in 5 operons
Method: comparative genomics reconstruction; positions are relative to the first gene's start codon

Regulated operons:
- purE-purK-purK-purK. Site: AAACAATCGTTTGTTT at -69 (score 4.6). Genes: purE (HD1424): Phosphoribosylaminoimidazole carboxylase catalytic subunit (EC 4.1.1.21); purK (HD1423): Phosphoribosylaminoimidazole carboxylase ATPase subunit (EC 4.1.1.21); purK (HD1422): Phosphoribosylaminoimidazole carboxylase ATPase subunit (EC 4.1.1.21); purK (HD1421): Phosphoribosylaminoimidazole carboxylase ATPase subunit (EC 4.1.1.21).
- xanP. Site: GAGCAAACGATTGCTT at -67 (score 5.5). Genes: xanP (HD1811): Xanthine permease.
- purH. Site: AAGCAAACGTTTGCGT at -179 (score 6.2). Genes: purH (HD1703): IMP cyclohydrolase (EC 3.5.4.10) / Phosphoribosylaminoimidazolecarboxamide formyltransferase (EC 2.1.2.3).
- purM. Site: CCGCAACCGTTTGCTT at -72 (score 5.3). Genes: purM (HD0561): Phosphoribosylformylglycinamidine cyclo-ligase (EC 6.3.3.1).
- cvpA. Site: ACGCAAACGTTTTCTT at -55 (score 6.1). Genes: cvpA (HD1208): Colicin V production protein.

Biological process: Purine metabolism
Effector: Hypoxanthine; Guanine
Regulator family: LacI
Regulator locus tag: HD1641
Regulog: PurR - Pasteurellales
